Regulator: ZNF33B (zinc finger protein 33B)
Species: Homo sapiens
Database: CollecTRI2
Regulator class: DNA-binding transcription factor
Content: signed links from curated resources and from text mining of abstracts (ExTRI2); counts in brackets are statements of an increase or a decrease

Targets with no sign in the literature, given a positive sign by the database's default rules (1):
- ZNF33A (zinc finger protein 33A): ExTRI2; PMID 1639412
